# hsa-miR-1245a

Organism: Homo sapiens
Source: miRTarBase
Content: experimentally tested microRNA to target interactions; genes are those of the organism named

Repressed targets with strong evidence (1):
- BRCA2 (BRCA2 DNA repair associated): Luciferase reporter assay, Western blot (site UUAAAUCUUUGGAUUUGAUCACUACA, UUAAAUCUUUGGAUUUGAUCAAAACA); PMID 22158906

Weak evidence from HITS-CLIP, PMID 19536157 (8):
CABP4 ADRA2B RAB21 BKGD SUCO MOGAT1 KLK2 PDE4DIP

Weak evidence from HITS-CLIP, PMID 21572407 (4):
DVL3, TRPV2, VHLL, ZNF432

Weak evidence from HITS-CLIP, PMID 22927820 (1):
- HAS2 (hyaluronan synthase 2)

Weak evidence from HITS-CLIP, PMID 23313552 (4):
NSUN4, OCRL, RBMXL1, TM4SF1

Weak evidence from HITS-CLIP, PMID 23706177 (1):
HRH4

Weak evidence from HITS-CLIP, PMID 23824327 (58):
ABL2, ADK, ADM2, AGMAT, AGO3, ANKRD36, ARSL, AS3MT, BCLAF3, CACNG8, CCR6, CHST6, COA8, DARS2, DIS3, EIF2B2, ENSA, FAM9B, FUT2, GARIN1A, GATAD1, GSTCD, GTPBP10, HOOK3, IFT38,
JPH2, KICS2, LSM14A, MAN2A2, METTL14, MGST3, MYADM, MYO5A, NFKBID, ORAI2, PAG1, PAICS, PAOX, RAB11FIP1, RAB13, RNF11, SEC24D, SIRPA, SLC35E3, SLC35E4, SRCAP, STK25, TLR6, TMEM181, TXNL1,
XPOT, ZFP14, ZNF34, ZNF426, ZNF431, ZNF507, ZNF554, ZNF84

Weak evidence from HITS-CLIP, PMID 27418678 (2):
HNRNPH1, MPPE1

Weak evidence from PAR-CLIP, PMID 20371350 (7):
BMP2K, DDIT4, GOLGA7B, KIAA0232, LRRC59, SHOC2, ZWINT

Weak evidence from PAR-CLIP, PMID 21572407 (8):
ABHD5, CEP89, CSRNP3, MED4, PGM3, ROBO1, WIPF2, ZNF264

Weak evidence from PAR-CLIP, PMID 22012620 (2):
FOXH1 SFMBT2

Weak evidence from PAR-CLIP, PMID 23446348 (4):
- ALDH2 (aldehyde dehydrogenase 2 family member)
- GRB10 (growth factor receptor bound protein 10)
- KBTBD8 (kelch repeat and BTB domain containing 8)
- MSANTD4 (Myb/SANT DNA binding domain containing 4 with coiled-coils)

Weak evidence from PAR-CLIP, PMID 23592263 (10):
- RASSF8 (Ras association domain family member 8)
- GRPEL2 (GrpE like 2, mitochondrial)
- LYPLAL1 (lysophospholipase like 1)
- RICTOR (RPTOR independent companion of MTOR complex 2)
- NPAT (nuclear protein, coactivator of histone transcription)
- TMPPE (transmembrane protein with metallophosphoesterase domain)
- APEX1 (apurinic/apyrimidinic endodeoxyribonuclease 1)
- UGCG (UDP-glucose ceramide glucosyltransferase)
- SFXN4 (sideroflexin 4)
- MAP3K4 (mitogen-activated protein kinase kinase kinase 4)

Weak evidence from PAR-CLIP, PMID 24398324 (1):
- CREBBP (CREB binding lysine acetyltransferase)

Weak evidence from PAR-CLIP, PMID 26701625 (2):
- CDCP1 (CUB domain containing protein 1)
- FOSL1 (FOS like 1, AP-1 transcription factor subunit)

Weak evidence from PAR-CLIP, PMID 27292025 (1):
TMEM63C
